Schematic drawings of the neuronal signaling pathways of anorexigenic and anxiogenic-like action in goldfish
Regulation of feeding behavior and psychomotor activity by corticotropin-releasing hormone (CRH) in fish. Kouhei Matsuda. Front Neurosci. 2013;7:91. PMC3667241, F1

Schematic drawings of the neuronal signaling pathways of anorexigenic and anxiogenic-like action in goldfish. ODN and CCK-induced anorexigenic actions are mediated by α-MSH-signaling pathway, and the anorexigenic actions of NMU, PACAP, and α-MSH are mediated by CRH- and subsequent GnRH2-signaling pathways. CRH also evokes anxiogenic-like action. Abbreviations: NMU, neuromedin U; PACAP, pituitary adenylate cyclase-activating polypeptide; ODN, octadecaneuropeptide; CCK, cholecystokinin; CRH, corticotropin-releasing hormone; α-MSH, α-melanocyte-stimulating hormone; GnRH2, gonadotropin-releasing hormone 2.

Automatic matches of the figure's words to Homo sapiens gene names (unchecked): CCK, NMU, CRH, GNRH2
